# RSK
Organism: Homo sapiens
Source: kinase.com, family

Members (8):
RPS6KA1, RPS6KA2, RPS6KA3, RPS6KA4, RPS6KA5, RPS6KA6, RPS6KB1, RPS6KB2